Lysosomal Acid Lipase Deficiency (Wolman Disease)
Source: PathBank, through Pathway Commons. Organism: Homo sapiens.
These relations were computed from reaction records, so a cited paper may support only one of the underlying steps.

Binary relations derived from the pathway's reactions:
ACAT1 catalyses a step that precedes the step catalysed by ACAT2 [PMID 5725512, 15733928, 17371050]; HMGCS2 [PMID 676035, 3709573, 5725512, 7893153, 11479731, 17371050].
ACAT2 catalyses a step that precedes the step catalysed by ACAT1 [PMID 5725512, 15733928, 17371050]; HMGCS2 [PMID 1358203, 7893153, 15733928].
CYP51A1 catalyses a step that precedes the step catalysed by TM7SF2 [PMID 2007571, 3771545, 8619637, 11969204, 12618959, 16784888 and 1 more].
DHCR24 catalyses a step that precedes the step catalysed by CYP51A1, MSMO1; EBP [PMID 10391218, 10391219, 11519011, 14404284, 17984220, 19520779 and 2 more]; SC5D [PMID 3037232, 10344195, 10786622, 11519011, 12189593, 17984220 and 2 more].
EBP catalyses a step that precedes the step catalysed by DHCR24 [PMID 3037232, 9894009, 10391219, 11519011, 12133002, 17984220 and 2 more]; SC5D [PMID 2422166, 3997841, 9291139, 9894009, 10344195, 10391218 and 8 more].
FDFT1 catalyses a step that precedes the step catalysed by SQLE [PMID 7864626, 10666321, 10896663].
FDPS catalyses a step that precedes the step catalysed by GGPS1 [PMID 7295734, 9741684, 10026212, 16684881, 16698791, 33246356].
GGPS1 catalyses a step that precedes the step catalysed by FDPS [PMID 7295734, 9741684, 10026212, 16684881, 16698791, 33246356].
HMGCS2 catalyses a step that precedes the step catalysed by ACAT1 [PMID 676035, 3709573, 5725512, 7893153, 11479731, 17371050]; ACAT2 [PMID 1358203, 7893153, 15733928].
LSS catalyses a step that precedes the step catalysed by CYP51A1 [PMID 2007571, 3771545, 5918048, 8593458, 8619637, 11969204 and 2 more]; DHCR24 [PMID 1577721, 3356951, 3746668, 5918048, 8593458, 14404284 and 3 more].
MSMO1 catalyses a step that precedes the step catalysed by NSDHL [PMID 240818, 4401584, 7228857, 8663358, 10710235, 12829805 and 1 more].
MVD catalyses a step that precedes the step catalysed by FDPS [PMID 7295734, 8188698, 8626466, 9741684, 10026212, 16684881 and 2 more]; GGPS1 [PMID 6833883, 8626466, 9741684, 10026212, 16684881, 16698791 and 6 more].
NSDHL catalyses a step that precedes the step catalysed by HSD17B7 [PMID 4401584, 10710235, 11969204, 12829805, 14506130].
SC5D catalyses a step that precedes the step catalysed by DHCR24, EBP.
SQLE catalyses a step that precedes the step catalysed by LSS [PMID 5918048, 8593458, 10666321, 14766201].
TM7SF2 catalyses a step that precedes the step catalysed by DHCR24; MSMO1 [PMID 16784888].
4a-Carboxy-4b-methyl-5a-cholesta-8,24-dien-3b-ol is consumed under control of NSDHL.
Coenzyme A is consumed under control of ACAT1, ACAT2.
Each of acetoacetyl-CoA, acetyl-CoA is consumed under control of ACAT1, ACAT2, HMGCS2.
water is consumed under control of HMGCS2.
squalene is consumed under control of SQLE [PMID 10666321].
(S)-2,3-epoxysqualene is consumed under control of LSS [PMID 5918048, 8593458, 14766201, 17925399, 17925400, 18830876 and 1 more].
(3S)-3-hydroxy-3-methylglutaryl-CoA is consumed under control of HMGCR [PMID 2991281, 6833883, 17015489, 18216769].
hexadecanoic acid is consumed under control of LIPA, SOAT1.
(R)-5-diphosphomevalonic acid is consumed under control of MVD [PMID 6833883, 8188698, 8626466, 17015489, 18216769].
prenyl diphosphate is consumed under control of FDPS, GGPS1 [PMID 9741684, 10026212, 16684881, 33246356]; IDI1.
cholesterol is consumed under control of DHCR24, LIPA; SOAT1 [PMID 8049197, 8407899, 9020103, 9756920, 9857049, 10438503 and 4 more].
5alpha-cholesta-7,24-dien-3beta-ol is consumed under control of DHCR24 [PMID 3037232, 11519011, 17984220, 19520779, 19520780].
lanosterol is consumed under control of CYP51A1 [PMID 2007571, 3771545, 8619637, 11969204, 18694951, 20149798]; DHCR24 [PMID 1577721, 3356951, 3746668, 14404284, 23050906, 24095826].
isopentenyl diphosphate is consumed under control of FDPS, GGPS1, IDI1.
5alpha-cholest-7-en-3beta-ol is consumed under control of DHCR24; EBP [PMID 11111101]; SC5D [PMID 10344195, 10786622, 12189593, 12812989, 14404284, 26114596].
geranyl diphosphate is consumed under control of FDPS, GGPS1 [PMID 9741684, 10026212, 16684881].
2-trans,6-trans-farnesyl diphosphate is consumed under control of FDFT1.
(R)-5-phosphomevalonic acid is consumed under control of PMVK.
desmosterol is consumed under control of DHCR24 [PMID 6833883, 11519011, 17015489, 17984220, 18216769, 19520779 and 2 more].
cholesta-5,7-dien-3beta-ol is consumed under control of DHCR24, EBP, SC5D.
4,4-dimethyl-5alpha-cholesta-8,14,24-trien-3beta-ol is consumed under control of TM7SF2 [PMID 12618959, 16784888].
zymosterol is consumed under control of DHCR24 [PMID 11519011, 14404284, 17984220, 19520779, 19520780, 26114596]; EBP [PMID 2422166, 9894009, 10391218, 10391219, 12133002].
14-demethyllanosterol is consumed under control of DHCR24, MSMO1.
mevalonic acid is consumed under control of MVK [PMID 9392419].
Each of 7-dehydrodesmosterol, 24,25-dihydrolanosterol is consumed under control of DHCR24.
3-Keto-4-methylzymosterol is consumed under control of HSD17B7.
4a-Carboxy-4b-methyl-5a-cholesta-8,24-dien-3b-ol is used to produce 3-Keto-4-methylzymosterol.
Coenzyme A is used to produce acetyl-CoA.
acetoacetyl-CoA is used to produce (3S)-3-hydroxy-3-methylglutaryl-CoA, Coenzyme A, acetyl-CoA.
acetyl-CoA is used to produce (3S)-3-hydroxy-3-methylglutaryl-CoA, Coenzyme A, acetoacetyl-CoA.
water is used to produce (3S)-3-hydroxy-3-methylglutaryl-CoA, Coenzyme A.
squalene is used to produce (S)-2,3-epoxysqualene [PMID 1964954, 10666321].
(S)-2,3-epoxysqualene is used to produce lanosterol [PMID 5918048, 8593458, 14766201, 17925399, 17925400, 18830876 and 1 more].
(3S)-3-hydroxy-3-methylglutaryl-CoA is used to produce Coenzyme A, mevalonic acid.
hexadecanoic acid is used to produce cholesteryl ester, water.
(R)-5-diphosphomevalonic acid is used to produce isopentenyl diphosphate.
prenyl diphosphate is used to produce isopentenyl diphosphate; geranyl diphosphate [PMID 9741684, 10026212, 16684881, 33246356].
cholesterol is used to produce water; cholesteryl ester [PMID 4335615, 4340992, 8049197, 8407899, 9756920, 9829992 and 7 more]; desmosterol [PMID 11111101].
5alpha-cholesta-7,24-dien-3beta-ol is used to produce 5alpha-cholest-7-en-3beta-ol [PMID 7946524, 17984220, 19520779, 19520780]; 7-dehydrodesmosterol [PMID 3997841, 10344195, 12189593, 12812989].
lanosterol is used to produce 4,4-dimethyl-5alpha-cholesta-8,14,24-trien-3beta-ol [PMID 2007571, 3771545, 7946524, 8619637, 10405341, 11111101 and 2 more]; 24,25-dihydrolanosterol [PMID 14404284, 23050906, 24095826]; formic acid.
isopentenyl diphosphate is used to produce 2-trans,6-trans-farnesyl diphosphate, geranyl diphosphate, prenyl diphosphate.
5alpha-cholest-7-en-3beta-ol is used to produce 5alpha-cholesta-7,24-dien-3beta-ol [PMID 7946524]; 5alpha-cholest-8-en-3beta-ol [PMID 4475632, 5810070, 11111101, 12133002]; cholesta-5,7-dien-3beta-ol [PMID 10344195, 12189593, 12812989, 14404284, 26114596].
geranyl diphosphate is used to produce 2-trans,6-trans-farnesyl diphosphate.
2-trans,6-trans-farnesyl diphosphate is used to produce squalene.
(R)-5-phosphomevalonic acid is used to produce (R)-5-diphosphomevalonic acid.
desmosterol is used to produce cholesterol [PMID 6833883, 11111101, 11519011, 17015489, 17984220, 18216769 and 2 more].
cholesta-5,7-dien-3beta-ol is used to produce 5alpha-cholest-7-en-3beta-ol, 7-dehydrodesmosterol, 8-Dehydrocholesterol, calciol; cholesterol [PMID 9465114, 14404284, 15670717, 26114596].
4,4-dimethyl-5alpha-cholesta-8,14,24-trien-3beta-ol is used to produce 14-demethyllanosterol [PMID 7946524, 9878250, 11969204, 12618959, 16784888].
zymosterol is used to produce 5alpha-cholesta-7,24-dien-3beta-ol [PMID 2422166, 10391218, 10391219]; 5alpha-cholest-8-en-3beta-ol [PMID 9291139, 9638657, 11519011, 12162789, 14404284, 17984220 and 3 more].
14-demethyllanosterol is used to produce 4a-Carboxy-4b-methyl-5a-cholesta-8,24-dien-3b-ol [PMID 6299366, 7430141, 14653780]; 4,4-Dimethyl-5a-cholesta-8-en-3b-ol.
4alpha-methylzymosterol is used to produce zymosterol [PMID 11108725].
mevalonic acid is used to produce (R)-5-phosphomevalonic acid.
7-dehydrodesmosterol is used to produce desmosterol [PMID 9465114, 10329655, 11111101]; cholesta-5,7-dien-3beta-ol.
24,25-dihydrolanosterol is used to produce lanosterol.
3-Keto-4-methylzymosterol is used to produce 4alpha-methylzymosterol.
Each of ACAT1, ACAT2 controls production of Coenzyme A, acetoacetyl-CoA, acetyl-CoA.
CYP51A1 controls production of 4,4-dimethyl-5alpha-cholesta-8,14,24-trien-3beta-ol [PMID 2007571, 3771545, 8619637, 11969204, 20149798]; formic acid.
DHCR24 controls production of 4,4-Dimethyl-5a-cholesta-8-en-3b-ol, 5alpha-cholesta-7,24-dien-3beta-ol, 7-dehydrodesmosterol, cholesta-5,7-dien-3beta-ol, desmosterol, lanosterol; cholesterol [PMID 6833883, 11519011, 17015489, 17984220, 18216769, 19520779 and 2 more]; 5alpha-cholest-8-en-3beta-ol [PMID 11519011, 14404284, 17984220, 19520779, 19520780, 26114596]; 5alpha-cholest-7-en-3beta-ol [PMID 3037232, 11519011, 17984220, 19520779, 19520780]; 24,25-dihydrolanosterol [PMID 1577721, 3356951, 3746668, 14404284, 23050906, 24095826].
EBP controls production of cholesterol; 5alpha-cholesta-7,24-dien-3beta-ol [PMID 2422166, 9894009, 10391218, 10391219, 12133002]; 5alpha-cholest-8-en-3beta-ol [PMID 11111101].
FDFT1 controls production of squalene [PMID 1318747, 7864626, 10896663].
Each of FDPS, GGPS1 controls production of geranyl diphosphate [PMID 9741684, 10026212, 16684881, 33246356]; 2-trans,6-trans-farnesyl diphosphate.
HMGCR controls production of Coenzyme A, mevalonic acid.
HMGCS2 controls production of Coenzyme A; (3S)-3-hydroxy-3-methylglutaryl-CoA [PMID 1358203, 7893153, 11479731].
HSD17B7 controls production of 4alpha-methylzymosterol [PMID 12829805].
IDI1 controls production of prenyl diphosphate [PMID 8806705]; isopentenyl diphosphate.
LIPA controls production of cholesteryl ester, water.
LSS controls production of lanosterol [PMID 5918048, 8593458, 14766201, 17925399, 17925400, 18830876 and 1 more].
MSMO1 controls production of 4a-Carboxy-4b-methyl-5a-cholesta-8,24-dien-3b-ol.
MVD controls production of isopentenyl diphosphate.
MVK controls production of (R)-5-phosphomevalonic acid.
NSDHL controls production of 3-Keto-4-methylzymosterol.
PMVK controls production of (R)-5-diphosphomevalonic acid [PMID 6833883, 11111079, 14729858, 16519518, 17015489, 18216769].
SC5D controls production of 5alpha-cholest-7-en-3beta-ol; cholesta-5,7-dien-3beta-ol [PMID 10344195, 10786622, 12189593, 12812989, 14404284, 26114596].
SOAT1 controls production of water; cholesteryl ester [PMID 8049197, 8407899, 9756920, 10438503, 11584272, 15850387 and 2 more].
SQLE controls production of (S)-2,3-epoxysqualene [PMID 10666321].
TM7SF2 controls production of 14-demethyllanosterol [PMID 12618959, 16784888].
Coenzyme A reacts with acetoacetyl-CoA.
acetoacetyl-CoA reacts with acetyl-CoA, water.
acetyl-CoA reacts with water.
hexadecanoic acid reacts with cholesterol.
prenyl diphosphate reacts with isopentenyl diphosphate.
isopentenyl diphosphate reacts with geranyl diphosphate.

Genes (23): ACAT1, ACAT2, CYP51A1, DHCR24, EBP, FDFT1, FDPS, GGPS1, HMGCR, HMGCS2, HSD17B7, IDI1, LIPA, LSS, MSMO1, MVD, MVK, NSDHL, PMVK, SC5D, SOAT1, SQLE, TM7SF2
Small molecules (35): (3S)-3-hydroxy-3-methylglutaryl-CoA; (R)-5-diphosphomevalonic acid; (R)-5-phosphomevalonic acid; (S)-2,3-epoxysqualene; 14-demethyllanosterol; 2-trans,6-trans-farnesyl diphosphate; 24,25-dihydrolanosterol; 3-Keto-4-methylzymosterol; 4,4-Dimethyl-5a-cholesta-8-en-3b-ol; 4,4-dimethyl-5alpha-cholesta-8,14,24-trien-3beta-ol; 4a-Carboxy-4b-methyl-5a-cholesta-8,24-dien-3b-ol; 4alpha-methylzymosterol; 5alpha-cholest-7-en-3beta-ol; 5alpha-cholest-8-en-3beta-ol; 5alpha-cholesta-7,24-dien-3beta-ol; 7-dehydrodesmosterol; 8-Dehydrocholesterol; Coenzyme A; acetoacetyl-CoA; acetyl-CoA; calciol; cholesta-5,7-dien-3beta-ol; cholesterol; cholesteryl ester; desmosterol; formic acid; geranyl diphosphate; hexadecanoic acid; isopentenyl diphosphate; lanosterol; mevalonic acid; prenyl diphosphate; squalene; water; zymosterol